Organism: Homo sapiens

Regulation collected from pathway and interaction resources:
- AR (Androgen receptor) regulates transcription of [this gene product] [HTRIdb; PMID 20610535]
- FOXP3 (Forkhead box protein P3) regulates transcription of [this gene product] [HTRIdb; PMID 20554955]
- hsa-miR-320b targets the mRNA of [this gene product] [miRTarBase; PMID 33536383]

Intercellular roles and location: intracellular

Target: EEPD1
Identifier: Q7L9B9
Protein name: Endonuclease/exonuclease/phosphatase family domain-containing protein 1